SynGO synapse annotation of Gabrg2
GO-CAM causal activity model. Organism: Mus musculus.
Rationale: Fig.9: "On transfection of γ2-/- neurons with the γ2 subunit (9E10γ-γ-γ) or with the 9E10α-γ-γ chimeric construct, the mIPSC frequency was restored to values similar to the wild-type control, consistent with restoration of function and postsynaptic localization of GABAA receptors. Consistent with normal immunoreactivity for GAD (Fig. 1B) and the vesicular inhibitory amino acid transporter (Schweizer e al., 2003) in γ2-/- neurons, efficient rescue of mIPSCs in transfected γ2-/- pyramidal cells confirmed that presynaptic function of GABAergic γ2-/- neurons was intact and that the functional deficit of GABAergic γ2-/- neurons was limited to the postsynaptic apparatus.". Experimental description: - "Cortical neurons were generated from γ2 subunit-deficient embryonic day 14.5 embryos generated by crossing of γ2+/- mice on a..." - Overexpressed protein is of mouse species: "The mouse γ2S (γ2) subunit cDNA ..."

Annotated activities:
1. transmitter-gated monoatomic ion channel activity involved in regulation of postsynaptic membrane potential, enabled by Gabrg2 [cell-based assay, knockout, over expression analysis, patch-clamp recording: PMID 15659595]
   occurs in: GABA-ergic synapse (part of cerebral cortex) [PMID 15659595]

Gene products: Gabrg2